Relations of Homo sapiens CDK1 in HumanCyc, through Pathway Commons
The pairs below are inferred automatically from reactions and complexes. Any citations are for those, not for the pair itself.

CDK1 catalyses a step that follows the step catalysed by OGA [PMID 11788610].